MNXR193790: reaction in the MetaNetX namespace

Reaction: GDP + alpha-D-Man-(1->2)-[alpha-D-Man-(1->3)-alpha-D-Man-(1->2)-alpha-D-Man-(1->2)-alpha-D-Man-(1->2)-alpha-D-Man-(1->3)]n-alpha-D-Man-(1->3)-alpha-D-Man-(1->3)-alpha-D-Man-(1->3)-alphaGlcNAc-PP-Und = GDP-alpha-D-mannose + [alpha-D-Man-(1->3)-alpha-D-Man-(1->2)-alpha-D-Man-(1->2)-alpha-D-Man-(1->2)-alpha-D-Man-(1->3)]n-alpha-D-Man-(1->3)-alpha-D-Man-(1->3)-alpha-D-Man-(1->3)-alphaGlcNAc-PP-Und
Not balanced or not checked.
EC numbers: 2.4.1

The same reaction in each source database:
- MetaCyc RXN-22281: GDP-alpha-D-mannose + [alpha-D-Man-(1->3)-alpha-D-Man-(1->2)-alpha-D-Man-(1->2)-alpha-D-Man-(1->2)-alpha-D-Man-(1->3)]n-alpha-D-Man-(1->3)-alpha-D-Man-(1->3)-alpha-D-Man-(1->3)-alphaGlcNAc-PP-Und => alpha-D-Man-(1->2)-[alpha-D-Man-(1->3)-alpha-D-Man-(1->2)-alpha-D-Man-(1->2)-alpha-D-Man-(1->2)-alpha-D-Man-(1->3)]n-alpha-D-Man-(1->3)-alpha-D-Man-(1->3)-alpha-D-Man-(1->3)-alphaGlcNAc-PP-Und + GDP + H+
